Relations of Homo sapiens L-cysteate(1-) in HumanCyc, through Pathway Commons
Pathway Commons derived these pairs by rule from the database's reactions. Any PMIDs belong to those reactions, and may not test the pair.

L-cysteate(1-) is produced from 3-sulfino-L-alanine(1-).
L-cysteate(1-) is used to produce taurine zwitterion.